microRNA: mmu-miR-450b-3p
Species: Mus musculus
Database: miRTarBase
Content: experimentally tested microRNA to target interactions; genes are those of the organism named

Weak evidence from HITS-CLIP, PMID 21258322 (11):
Ctla2a, Zmat3, Ifnar1, Rab33b, Mbp, Cds2, Zbtb44, Prr3, Mmp25, 6030458C11Rik, Bloc1s6

Weak evidence from HITS-CLIP, PMID 23142080 (3):
- Cmtm5 (CKLF-like MARVEL transmembrane domain containing 5)
- Glul (glutamate-ammonia ligase)
- Ndor1 (NADPH dependent diflavin oxidoreductase 1)

Weak evidence from HITS-CLIP, PMID 25083871 (8):
Crkl, Nfia, Obox3, Ppp2r3c, Prlr, Psat1, Sgpp1, Utp4
